# YcnK - Bacillales

Organism: Bacillales
Source: RegPrecise 3
Regulator type: Transcription factor
Regulation mode: repressor
Genomes: Bacillus subtilis subsp. subtilis str. 168 (3 genes); Bacillus licheniformis DSM 13 (3 genes); Bacillus amyloliquefaciens FZB42 (3 genes)
Most common sites: CACATTTT-(0)-CACATTTT, AACATTTC-(2)-CACATTTT, CATTTCAT-(0)-CACATTTT, AACATTTT-(2)-CACATATT, CATTTTTT-(2)-CATATTTT

Regulated gene orthologs, most conserved first:
- ycnK (Transcriptional regulator of copper import, DeoR family): 3 of 3 genomes (BSU03960, BLi00481, RBAM_004210)
- ycnJ (Putative copper import protein): 3 of 3 genomes (BSU03950, BLi00480, RBAM_004200)
- ycnI (Hypothetical Membrane Associated Protein): 3 of 3 genomes (BSU03940, BLi00479, RBAM_004190)

Biological process: Copper homeostasis
Effector: Copper ion, (Cu+)
Regulator family: DeoR
